Tricarboxylic acid cycle in Campylobacter fetus subsp. fetus (strain 82-40)

Class: Carbohydrate metabolism

Sub-pathway: succinate from succinyl-CoA (ligase route)
Step 1 of 1: Succinate--CoA ligase [ADP-forming] subunit beta, gene sucC (CFF8240_0911), UniProt A0RPE8, EC 6.2.1.5
  succinyl-CoA + ADP + phosphate => succinate + ATP + CoA [RHEA:17661]
  succinyl-CoA + GDP + phosphate => GTP + succinate + CoA [RHEA:22120]
  Cofactors: Mg(2+)
  Function: Succinyl-CoA synthetase functions in the citric acid cycle (TCA), coupling the hydrolysis of succinyl-CoA to the synthesis of either ATP or GTP and thus represents the only step of substrate-level phosphorylation in the TCA. The beta subunit provides nucleotide specificity of the enzyme and binds the substrate succinate, while the binding sites for coenzyme A and phosphate are found in the alpha subunit.
  Evidence for the pathway: by sequence model
